A KEGG ortholog group

Reactions catalysed:
  Methanesulfonic acid + NADH + H+ + Oxygen <=> Formaldehyde + NAD+ + Sulfite + H2O (R09513)

Pathways:
  Sulfur metabolism (map00920)
  Metabolic pathways (map01100)
  Microbial metabolism in diverse environments (map01120)

This ortholog is methanesulfonate monooxygenase subunit alpha.
KEGG ortholog K16968
Symbol: msmA
EC: 1.14.13.111
